beta-Naphthoflavone (part 1 of 2)
Homo sapiens, Comparative Toxicogenomics Database, MeSH D019324

Beta-Naphthoflavone results in increased expression of protein:
- ABCC2, ABCE1, ACAA1, ACADVL, ACLY, ACTR1A, ACTR2, ADGRG6, ADSS2, AHCY, AHSA1, AIFM2, AIMP1, AKR1A1, AKR1B10, AKR1C1, AKR1C3, ALDH1A1, ALDOA, ANXA5, ANXA6, ANXA7, AP3S1, ARCN1, ARHGDIA, ARPC4, ASNS, ATIC, ATL2, ATXN2L, BAG2, BCAT1, BCCIP, BID, BLMH, BOLA2, BPNT1, BZW1, BZW2, CACYBP, CAP1, CAPNS1, CARM1, CBR1, CCT2, CCT3, CCT4, CCT5, CCT6A, CCT7, CCT8, CDC37, CDV3, CEMIP2, CHORDC1, CKAP5, CLIC1, CMPK1, CNDP2, CNN3, COPA, COPB1, COPB2, COPE, COPG1, COPS2, COPS3, COPS4, COPS8, COPZ1, CPNE3, CPT1A, CSTB, CTPS1, DBNL, DDX21, DDX24, DFFA, DNAJC7, DPP3, DRG2, DUS3L, DUT, DYNC1H1, DYNC1LI1, DYNLRB1, EEF1D, EEF1E1, EEF2, EIF1, EIF2A, EIF2B3, EIF2S1, EIF2S2, EIF3A, EIF3B, EIF3F, EIF3J, EIF4B, EIF4E, EIF4G1, EIF4G2, EIF4H, EIF5, EIF5B, EIF6, ELOC, ELP1, EML4, ENO2, EPHA2, EPRS1, ESD, ETF1, FAH, FBXO2, FKBP4, FLNA, FN1, FOXK1, FUBP1, G6PD, GAPDH, GARS1, GART, GCLC, GCLM, GDF15, GDI2, GEMIN5, GFPT1, GGCT, GLRX, GLRX3, GMDS, GMPS, GNL3, GNPNAT1, GOT1, GSPT1, GSR, GSS, GSTO1, GTPBP1, HARS1, HAT1, HDGF, HGD, HINT1, HK2 (PMID 39638853)
- HMGB1, HSP90AA1, HSP90AB1, HSPA12A, HSPA4, HSPA4L, HSPA8, HSPH1, HUWE1, ICAM1, IDE, IDH1, IMPDH2, IPO4, IPO7, ITGA2, ITPA, JMJD6, JPT1, JPT2, KLC1, KPNA1, LARP4, LASP1, LDLR, LRRC47, LTA4H, LYZ, MAP2K2, MAP4, MAPRE1, MARS1, MAT1A, MAT2A, MCTS1, METAP2, MGST1, MTHFD1, MYH9, NAA25, NAMPT, NANS, NAP1L4, NARS1, NCAPD2, NDRG1, NLE1, NPEPPS, NSA2, NSFL1C, NSUN2, NUDC, NUDT5, OLA1, OTUB1, PA2G4, PABPC1, PABPC4, PAICS, PAK2, PARK7, PDAP1, PDCD5, PDLIM5, PFDN2, PFKFB4, PFN1, PFN2, PGD, PGLS, PGP, PHGDH, PHYHIPL, PLIN3, PNP, POLR1C, POLR1D, PPA1, PPM1G, PPME1, PPP1R7, PPP2R2A, PRDX1, PRDX2, PRDX6, PRMT5, PSAT1, PSMA1, PSMA3, PSMA4, PSMA5, PSMA6, PSMA7, PSMB1, PSMB4, PSMB5, PSMB6, PSMC1, PSMC2, PSMC3, PSMC4, PSMC5, PSMC6, PSMD1, PSMD10, PSMD11, PSMD13, PSMD14, PSMD2, PSMD3, PSMD4, PSMD6, PSMD8, PSME3, PSMF1, PSPH, QDPR, RANBP1, RANBP3, RARS1, RNH1, RNPEP, ROCK2, RPL14, RPL15, RPL18, RPL23, RPL29, RPL35, RPL6, RPL7, RPS12, RPS4X, RTCB, RUVBL2, SARS1, SEC23A, SEC23B, SEC24D, SEC31A, SEPHS1, SERBP1, SERPINB6, SERPINE1, SFN, SGTA, SH3GL1, SLC1A5, SOD1, SPATS2L (PMID 39638853)
- SQSTM1, SRM, SRXN1, SSB, STIP1, STRAP, SUGT1, SULT1A1, TALDO1, TBCA, TCP1, TFG, THOP1, TIMM17A, TKFC, TKT, TLN1, TOMM34, TPD52L2, TPT1, TSR1, TTLL12, TUBA1C, TUBB2A, TUBB4B, TXN, TXNDC17, TXNL1, TXNRD1, UBAP2L, UBE2K, UBQLN1, UBXN4, UCHL3, UFM1, UGDH, UROD, VARS1, VCP, VPS26A, WARS1, WDR1, XPOT, YARS1, YWHAB, YWHAQ, YWHAZ (PMID 39638853)
- GSTA, GSTP1, NQO1 (PMID 23063670)
- CYP1A1 (PMID 15629189)
- CYP1A2 (PMID 12584154)
- CYP2E1 (PMID 30373287)
- NFE2L2 (PMID 12446695)
- UGT1A1 (PMID 16399344)

Beta-Naphthoflavone results in decreased expression of mRNA:
- ACVRL1, ADAM12, ADAM19, ADCY3, ADGRE5, ADGRG1, ADGRG6, ADHFE1, AK4, AKAP19, ALDH3B2, AOC1, APOBEC2, ARID5B, ATP6V1B1, ATP6V1C2, ATP7B, BCAR4, BCAT1, BEX3, BGN, BPGM, C11orf96, C1QTNF1, C1QTNF6, CA2, CAPN6, CAPS, CCK, CCL20, CCL22, CCL3, CCL3L1, CCL3L3, CCL4L1, CCL5, CCNA1, CCNB2, CD300LF, CD48, CD52, CD86, CDC20, CDK1, CDKN1C, CDO1, CGB1, CGB5, CHCHD6, CHSY1, CKS1B, CLEC12A, CLEC1A, COL17A1, COL22A1, COL5A1, CRACDL, CREB5, CRH, CRIP2, CRYAB, CSF1R, CSF3R, CSH1, CSH2, CSHL1, CSRP2, CTSV, CXCL10, CXCR6, CYFIP2, CYP11A1, CYP19A1, CYP2J2, DENND2A, DEPDC1B, DEXI, DHRS9, DNMT1, EBI3, EFEMP1, EFHD1, EMP1, EMX2, ERBB2, ESAM, ETV5, EVA1A, F5, FAM43A, FBN2, FDX1, FHL1, FRZB, FSCN1, FSTL1, GALNT18, GCHFR, GCM1, GDF15, GH1, GH2, GLDN, GNE, GPC3, GYPC, HACL2, HAMP, HES2, HOPX, HPGD, HSD11B2, HSD17B1, HSP90B1, HSPA12A, HTRA1, HTRA4, IFI6, IFIT3, IFITM1, IFITM2, IFITM3, IGFBP7, IGSF3, IGSF5, IL1RN, IRAK2, IRF1, ISG15, ISM2, ITGA5, ITLN1, KISS1, KLHDC8B, KRT23, LEP, LGALS13, LGALS14, LGMN, LILRA2, LILRA3, LIMCH1, LNPEP, LPL, LRRC32, MAGED1, MAN1C1, MAOA, MFSD2A, MIR503HG (PMID 32858204)
- MMP11, MMP9, MT1A, MT1E, MT1F, MT1G, MT1H, MT1X, MT2A, MTMR10, MUC1, NAALAD2, NECTIN3, NIPAL4, NMRK2, NOS3, NPPB, NR1H3, NT5E, OAS1, ODAPH, P3H2, PAGE4, PAPPA, PCLAF, PGAP3, PLAAT4, PLAC1, PLAC4, PLAUR, PLEK, PLOD2, POGLUT3, PPFIBP2, PPM1F, PPP1R14C, PRG2, PSG1, PSG11, PSG2, PSG3, PSG4, PSG5, PSG6, PSG9, PTTG1, PTTG3P, QPRT, RAB11FIP5, RAI14, RASSF4, RGCC, RGS1, RHOBTB1, RIPK2, RNASET2, RPS6KA5, RTN4, SDC1, SEMA3B, SFRP1, SH2D5, SLAMF7, SLC16A10, SLC16A4, SLC19A3, SLC22A11, SLC2A1, SLC2A5, SLC30A2, SLC39A8, SLC43A2, SMAD6, SNCA, SOD2, SPAG8, SPP1, SPRY1, SPTLC3, SVEP1, SYDE1, SYT7, TCEAL4, TENT5A, TFDP2, TFPI, TGM2, TM4SF1, TMSB15B, TNFAIP6, TNFRSF9, TOM1L2, TOP2A, TPPP3, TREML2, TSPAN10, TSPAN9, UBE2C, UCK2, WFS1 (PMID 32858204)
- AKR1D1, ALDH8A1, APOA5, CASP1, CCN2, DEFB1, DGAT2, DKK1, FGB, GRB7, HP, HPX, IGDCC4, INHBB, INSL4, NAV2, NR1H4, PAH, SERPINA4, SERPINA7, SRPX, TNFRSF19, TUBA1A, UGT2B10 (PMID 19737606)
- CYP2D6, CYP2E1, CYP3A7, CYP7A1, FMO1, FMO5, SLC10A1, SLC22A1, UGGT1, UGT2B15 (PMID 22258563)
- CYP51A1, FDFT1, HMGCR, HMGCS1, HSD17B7, IDI1, LSS, SQLE (PMID 22234961)
- ACAT2, ELOVL6, FASN, FDPS, MVD, MVK, SCD (PMID 31225620)
- CYP2C18, CYP2C19, CYP2C9, CYP2W1, CYP4B1, KRT10, LORICRIN (PMID 16985168)
- SERPINA3, TAGLN (PMID 17175557)
- SLC30A10, SLC39A5 (PMID 31588062)
- AHR (PMID 32151702)
- CYP3A4 (PMID 16837568)
- CYP3A5 (PMID 33263786)
- GSTA1 (PMID 25218365)
- IL1B (PMID 8156173)

Beta-Naphthoflavone results in increased expression of mRNA:
- AKR1C8, ARNT2, BIRC3, BMAL1, CLDN1, CLDN4, CNFN, CXCL1, CXCL11, CXCL2, CXCL3, CYB5R2, CYP27A1, CYP27B1, FOS, FOSB, HSP90AB1, IER3, IGFBP3, IL11, IL1A, IL1B, IL1R2, IL1RN, IL20, IL23A, IL24, IL32, IL36G, IL6, IRAK2, IVL, JUNB, JUND, KRT13, KRT19, KRT19P2, KRT31, KRT34, KRT6B, KRT78, KRTAP3-3, KRTDAP, LIF, LTB, MAFB, MAFF, MAFG, MMP10, MMP3, MMP9, MT1F, MT1X, NFE2L3, NFKBIA, NFKBIE, NFKBIZ, OCLN, ORM1, PLAT, PLAU, PLAUR, RELB, S100A4, S100A7, S100A8, S100A9, SOD2, SPRR2A, SPRR2C, SPRR2D, SPRR2E, SPRR2F, SQSTM1, SULT2B1, TBXAS1, TIMP2, TNF (PMID 32151702)
- ABCG2, ADM, ADRM1, AKR1C3, ALOX5, BRINP1, CDC42EP2, CDK5RAP2, CLIC1, COLEC12, CREM, CYP19A1, DEFA3, DUSP6, DYNC1H1, EMILIN1, EMP3, FBXO25, FLNC, GABARAPL1, GALR2, GCLM, GCNT3, GDF15, GLA, GPRC5C, H1-2, HMOX1, HSPA1B, HSPA5, HSPB8, IGFBP1, KLF6, KLK14, KLRG1, KYNU, LAMB3, LGALS3, LMCD1, LRRC25, MYOF, NQO2, OSGIN1, PC, PELO, PF4V1, PKNOX1, PSMC1, PSMC2, PSMC4, PSMD13, RASD1, RGS10, RGS20, RIT1, SERPINE1, SFN, SGK2, SH2D5, SLC16A6, SLC20A1, SLC2A8, SLC3A2, SLC6A20, SLC7A5, ST3GAL6, ST6GALNAC4, TALDO1, TDP2, TM6SF2, TNFRSF12A, TNNC1, TRPV2, TUBB, TXNL1, UBC (PMID 19737606)
- ABCB6, ABCE1, ADAMDEC1, ASAP1, ASAP1-IT1, BCL9L, CES1, CREB1, DCUN1D1, DDIT4, DEFB103A, EID3, EPOP, G6PD, GPR68, GRINA, GSR, KLF2, LPAR6, MCEMP1, ME1, MGST1, NBPF10, NBPF20, NCF1, NCF1C, PDK4, PFN2, PHGDH, PIR, PSAT1, RCBTB2, RNF24, SCARNA9, SEMA6B, SLC1A5, SLC25A36, SLC48A1, SPIN1, SRPX, SRXN1, SSH1, TIPARP, TLR8, TMEM40, TRIB3, UBE2Z, UNKL, WNT5A, YWHAE, ZNF823 (PMID 32858204)
- CYP2A6, CYP2B6, UGT1A10, UGT1A2, UGT1A3, UGT1A4, UGT1A5, UGT1A7, UGT1A8 (PMID 19118567)
- CYP2A13, CYP3A4, CYP7B1, EPHX1, SULT1E1, UGT2B15 (PMID 22258563)
- ASNS, DEPP1, FNDC4, INHBE, NUPR1 (PMID 17175557)
- CYP1A1, CYP1A2, CYP1B1 (PMID 12623754)
- ABCC2, GCLC (PMID 16426233)
- AHRR, ALDH3A1 (PMID 25218365)
- AKR1C1, NQO1 (PMID 17253728)
- AHR (PMID 21262253)
- AKR1A1 (PMID 9973208)
- CBR1 (PMID 17569794)
- CYP11B1 (PMID 22172629)
- CYP2E1 (PMID 30373287)
- CYP4F3 (PMID 28601433)
- GSTA1 (PMID 33035518)
- TXNRD1 (PMID 12949356)
- UGT1A (PMID 14722322)
- UGT1A1 (PMID 16399344)
- UGT1A6 (PMID 12948865)
- UGT1A9 (PMID 17917264)

Beta-Naphthoflavone results in decreased expression of protein:
- A2M, AASS, ABAT, ACADS, ACADSB, ACOT1, ACSF2, ACSS1, AFP, AGRN, AGT, AGXT, ALDH6A1, ANPEP, APOA1, APOB, APOC3, APOH, ASGR2, ATP6AP2, ATP6V0D1, ATRN, BCAM, BRD3, BRD4, C2orf72, C3, C8orf82, CALR, CAT, CD276, CD59, CD74, CES2, CHAF1B, CHCHD1, CHDH, CLU, CNP, CNPY3, COA6, COL18A1, COLGALT1, COQ8A, COX11, COX6B1, COXFA4, CPSF1, CPT2, CRAT, CTSA, CTSH, CXADR, CYB5A, CYP27A1, CYP2W1, CYP4F12, CYP51A1, D2HGDH, DBT, DCXR, DDB2, DHCR24, DHRS2, DIDO1, DLD, DPEP1, ECH1, ECHS1, EGFR, EHHADH, ENPP1, ETFB, FADS1, FADS2, FAHD1, FCGRT, FDFT1, FGFR4, FKBP8, FMO5, FN3K, FTCD, GAA, GANAB, GGCX, GJB1, GLB1, GLDC, GLG1, GLT8D1, GLUD1, GNAI2, GNG7, GPC3, GTF2I, H1-0, H1-10, HACL2, HADH, HMGCL, HNF4A, HP1BP3, HSD17B8, IDH2, IGSF1, INF2, ISOC2, ITGA6, ITGB5, ITM2B, ITPR2, IVD, JUP, KLB, LAMA5, LAMB1, LAMC1, LMF2, LMNB2, LSS, MACROH2A2, MAN2A1, MAOA, MARCKS, MARCKSL1, MCCC1, MCFD2, MGME1, MMAB, MMUT, MRPL37, MTA1, MTARC1, MTTP, MYO1D, NDUFA8, NEU1, NID1, NIPSNAP1, NNT, NPC2, NT5E, NUCB1, NUDT16L1, NUMA1, NUP210, OGDH, ORMDL3, OS9 (PMID 39638853)
- P3H1, PACSIN3, PBRM1, PCYOX1, PDZK1, PGRMC1, PIGU, PLOD3, PLPP3, PLXNB2, PRODH2, PRXL2A, PTK7, RAB32, RAB4A, RALY, RBM4B, RBP4, RCN2, RDH11, RDH13, RELN, RETSAT, SERPINA1, SERPINF1, SFXN3, SGSH, SLC12A7, SLC1A4, SLC25A1, SLC37A4, SLC39A14, SLC39A4, SORT1, SPTLC1, SPTLC3, SUGP2, TAP2, TCEA3, TERF2, TEX264, TF, THEM6, TIMM8B, TM7SF2, TMEM165, TMT1A, TP53BP1, TXNRD2, UGT2A3, UNG, UQCRB, VASN, VIL1, WFS1, XPC, ZMYND8 (PMID 39638853)
- AHR (PMID 16985168)
- FLG (PMID 24161567)

Beta-Naphthoflavone results in increased activity of protein:
- AHR, UGT1A1 (PMID 16399344)
- CYP1A1, CYP1A2 (PMID 10923861)
- CYP2B6 (PMID 19497361)
- CYP3A4 (PMID 31756459)
- NR1I2 (PMID 25680588)

Beta-Naphthoflavone binds to protein:
- AHR (PMID 10620335)
- CYP3A4 (PMID 21053930)

Beta-Naphthoflavone results in decreased activity of protein:
- CYP1A1, CYP1A2 (PMID 21053930)

Beta-Naphthoflavone results in increased expression of:
- CYP1A1, CYP1B1 (PMID 33263786)

Beta-Naphthoflavone results in increased phosphorylation of protein:
- MAPK1, MAPK3 (PMID 23228475)

Beta-Naphthoflavone affects the localization of protein:
- AHR (PMID 11752201)

Beta-Naphthoflavone results in increased activity of promoter:
- CYP1A1 (PMID 18502397)

Beta-Naphthoflavone affects the expression of mRNA:
- KRT1 (PMID 32151702)

Beta-Naphthoflavone affects the expression of protein:
- TGM1 (PMID 24161567)

Interactions in context:
- [Aflatoxin B1 co-treated with beta-Naphthoflavone] results in decreased expression of ACTN4 protein (PMID 39638853)
- AHR gene mutant form inhibits the reaction [beta-Naphthoflavone results in increased activity of [AHR protein binds to ARNT protein]] (PMID 24486526, 24486526)
- AHR mutant form inhibits the reaction [beta-Naphthoflavone results in increased activity of [FASLG protein binds to FASLG protein]] (PMID 22951985)
- AHR protein affects the reaction [beta-Naphthoflavone results in decreased expression of CYP1A1 mRNA] (PMID 22234961)
- AHR protein affects the reaction [beta-Naphthoflavone results in decreased expression of FDFT1 mRNA] (PMID 22234961)
- AHR protein affects the reaction [beta-Naphthoflavone results in decreased expression of HMGCR mRNA] (PMID 22234961)
- AHR protein affects the reaction [beta-Naphthoflavone results in decreased expression of LSS mRNA] (PMID 22234961)
- AHR protein affects the reaction [beta-Naphthoflavone results in decreased expression of SQLE mRNA] (PMID 22234961)
- AHR protein affects the reaction [beta-Naphthoflavone results in increased expression of CYP1A1 mRNA] (PMID 29274324)
- AHR protein affects the susceptibility to beta-Naphthoflavone (PMID 22234961)
- [beta-Naphthoflavone binds to AHR protein] which binds to ESR1 protein (PMID 10620335)
- [beta-Naphthoflavone binds to AHR protein] which binds to ESRRA protein (PMID 10620335)
- [beta-Naphthoflavone binds to AHR protein] which binds to NR2F1 protein (PMID 10620335)
- beta-Naphthoflavone binds to and results in increased activity of AHR protein (PMID 12566446, 12948865, 15860653)
- beta-Naphthoflavone binds to and results in increased activity of AHR protein polymorphism (PMID 15860653)
- [beta-Naphthoflavone binds to and results in increased activity of AHR protein] results in decreased susceptibility to [1-nitropyrene results in increased expression of TP53 protein] (PMID 22044530)
- beta-Naphthoflavone binds to and results in increased activity of and results in increased localization of AHR protein (PMID 31225620)
- beta-Naphthoflavone inhibits the reaction [Tetrachlorodibenzodioxin results in increased activity of AHR protein] (PMID 21127131)
- beta-Naphthoflavone promotes the reaction [AHR protein binds to ARNT protein] (PMID 19901195)
- beta-Naphthoflavone promotes the reaction [AHR protein binds to GSTA1 promoter] (PMID 33035518)
- beta-Naphthoflavone promotes the reaction [[AHR protein binds to UGT1A1 enhancer] which results in increased expression of UGT1A1 mRNA] (PMID 12566446)
- beta-Naphthoflavone results in increased activity of [AHR protein binds to ARNT protein] (PMID 21127131, 24486526)
- [beta-Naphthoflavone results in increased activity of AHR protein] which results in decreased chemical synthesis of and results in decreased secretion of Cholesterol (PMID 22234961)
- Carbaryl inhibits the reaction [beta-Naphthoflavone binds to and results in increased activity of AHR protein] (PMID 17553063)
- cryptotanshinone promotes the reaction [beta-Naphthoflavone results in increased expression of AHR mRNA] (PMID 21262253)
- dihydrotanshinone I promotes the reaction [beta-Naphthoflavone results in increased expression of AHR mRNA] (PMID 21262253)
- NR1I2 protein inhibits the reaction [beta-Naphthoflavone results in increased expression of AHR mRNA] (PMID 28428138)
- Pregnenolone Carbonitrile promotes the reaction [NR1I2 protein inhibits the reaction [beta-Naphthoflavone results in increased expression of AHR mRNA]] (PMID 28428138)
- tanshinone promotes the reaction [beta-Naphthoflavone results in increased expression of AHR mRNA] (PMID 21262253)
- [Aflatoxin B1 co-treated with beta-Naphthoflavone] results in decreased expression of APOB protein (PMID 39638853)
- [Aflatoxin B1 co-treated with beta-Naphthoflavone] results in increased expression of ATP6V0D1 protein (PMID 39638853)
- [Aflatoxin B1 co-treated with beta-Naphthoflavone] results in increased expression of ATP6V1A protein (PMID 39638853)
- [Aflatoxin B1 co-treated with beta-Naphthoflavone] results in increased expression of BAX protein (PMID 39638853)
- [Aflatoxin B1 co-treated with beta-Naphthoflavone] results in decreased expression of BMS1 protein (PMID 39638853)
- [Aflatoxin B1 co-treated with beta-Naphthoflavone] results in decreased expression of BOP1 protein (PMID 39638853)
- [Aflatoxin B1 co-treated with beta-Naphthoflavone] results in decreased expression of BRIX1 protein (PMID 39638853)
- [Aflatoxin B1 co-treated with beta-Naphthoflavone] results in decreased expression of BYSL protein (PMID 39638853)
- [Aflatoxin B1 co-treated with beta-Naphthoflavone] results in decreased expression of CCDC137 protein (PMID 39638853)
- [Aflatoxin B1 co-treated with beta-Naphthoflavone] results in increased expression of CSDE1 protein (PMID 39638853)
- beta-Naphthoflavone promotes the reaction [CYP11B1 protein results in increased chemical synthesis of Hydrocortisone] (PMID 22172629)
- 3'-methoxy-4'-nitroflavone inhibits the reaction [beta-Naphthoflavone results in increased expression of CYP1A1 mRNA] (PMID 19901195)
- alpha-naphthoflavone inhibits the reaction [beta-Naphthoflavone results in increased expression of CYP1A1 mRNA] (PMID 19901195, 29274324)
- beta-Naphthoflavone inhibits the reaction [Tetrachlorodibenzodioxin results in increased activity of CYP1A1 protein] (PMID 18493746)
- beta-Naphthoflavone promotes the reaction [Cycloheximide results in increased expression of CYP1A1 mRNA] (PMID 8647108)
- beta-Naphthoflavone promotes the reaction [Resveratrol results in increased expression of CYP1A1 protein] (PMID 15893423)
- beta-Naphthoflavone results in increased expression of and results in increased activity of CYP1A1 protein (PMID 20080079)
- CYP1A2 gene mutant form inhibits the reaction [beta-Naphthoflavone promotes the reaction [Oxygen results in increased expression of CYP1A1 mRNA]] (PMID 29180065)
- CYP1A2 gene mutant form inhibits the reaction [beta-Naphthoflavone results in increased expression of CYP1A1 mRNA] (PMID 29180065)
